Kinetic measurements of one enzymatic reaction
Arabidopsis thaliana: (R)-mandelonitrile lyase (EC 4.1.2.10), HNL (Q9LFT6). Source: Uneven twins: comparison of two enantiocomplementary hydroxynitrile lyases with alpha/beta-hydrolase fold (PMID 19433222).
  - forward direction; rate law Michaelis-Menten; recombinant; pH 5, 25 °C; concentration(Mandelonitrile) 0 to 0.06 M, Km(Mandelonitrile) 0.0014 ± 0.0003 M, Vmax 0.001333 ± 0.0001667 mol s^-1 g^-1
  - reverse direction; rate law Hill Cooperativity with substrate inhibition; recombinant; pH 5, 25 °C; concentration(Cyanide) 0.7 M, concentration(Benzaldehyde) 0 to 0.04 M, Ki(Benzaldehyde) 0.0295 ± 0.0024 M, Km(Benzaldehyde) 0.006 ± 0.0006 M, Hill coefficient(Benzaldehyde) 4.2 ± 1.1, Vmax 0.000255 ± 3.167e-05 mol s^-1 g^-1
Baliospermum montanum: (S)-hydroxynitrile lyase (EC 4.1.2.47), bmhnl (D1MX73). Source: S-selective hydroxynitrile lyase from a plant Baliospermum montanum: molecular characterization of recombinant enzyme (PMID 21352863).
  - forward direction; tissue leaf; rate law Michaelis-Menten; recombinant; pH 5.5, 25 °C; Km(Mandelonitrile) 0.00105 M, kcat 25.9 s^-1, kcat/Km(Mandelonitrile) 2.46e+04 M^-1 s^-1, Vmax 0.0008767 mol s^-1 g^-1
Eriobotrya japonica: (R)-mandelonitrile lyase (EC 4.1.2.10), B7VF77. Source: Purification and characterization of a novel (R)-hydroxynitrile lyase from Eriobotrya japonica (Loquat) (PMID 18540101).
  - forward direction; tissue seed; cofactor FAD; rate law Michaelis-Menten; pH 5.5; Km(Mandelonitrile) 0.000161 M, concentration(Mandelonitrile) 0 to 0.003 M, Vmax 0.000775 mol s^-1 g^-1, kcat/Km(Mandelonitrile) 3.48e+05 M^-1 s^-1, kcat 56 s^-1
  - forward direction; tissue seed; inhibited by FeCl3; cofactor FAD
Hevea brasiliensis: (S)-hydroxynitrile lyase (EC 4.1.2.47).
  - forward direction; rate law Michaelis-Menten; recombinant; pH 5, 25 °C; kcat 24 ± 1.333 s^-1, kcat/Km(Mandelonitrile) 7333 M^-1 s^-1, concentration(unknown compound) 0.05 to 0.1 mg/ml, concentration(Mandelonitrile) 0.001 to 0.01 M, Km(Mandelonitrile) 0.0033 ± 0.0005 M
Hevea brasiliensis: (S)-hydroxynitrile lyase (EC 4.1.2.47), HNL (P52704). Source: Kinetic studies on the enzyme (S)-hydroxynitrile lyase from hevea brasiliensis using initial rate methods and progress curve analysis (PMID 10099509).
  - forward direction; rate law Michaelis-Menten; recombinant; pH 5, 25 °C; Km(Mandelonitrile) 0.0031 ± 0.0001 M, concentration(unknown compound) 0.00074 mg/ml, Vmax 0.0022 ± 3.333e-05 mol s^-1 g^-1, concentration(Mandelonitrile) 0.0004 to 0.012 M, kcat 64 ± 1 s^-1
  - forward direction; rate law Ordered Uni-Bi with dead-end complex; recombinant; pH 5, 25 °C; Vmax 0.004517 ± 0.0001 mol s^-1 g^-1, Km(Benzaldehyde) 0.00451 ± 1e-05 M, concentration(Mandelonitrile) 0.001 to 0.006 M, Ki(Benzaldehyde) 0.00076 ± 1e-06 M, kcat 131 ± 1 s^-1, concentration(Benzaldehyde) 0.0005 to 0.003 M, Km(Mandelonitrile) 0.00293 ± 1e-05 M, concentration(Cyanide) 0.005 to 0.05 M, concentration(unknown compound) 0.00074 mg/ml, Keq 0.00473 ± 2e-05 M, Km(Cyanide) 0.2948 ± 0.0005 M, kcat 2111 ± 2 s^-1, Vmax 0.0731 ± 5e-05 mol s^-1 g^-1, rate const. 207.1 ± 0.2 s^-1, Ki(Cyanide) 0.0715 ± 0.0002 M, rate const. 5.043e+05 ± 400 M^-1 s^-1, Ki(Mandelonitrile) 0.00421 ± 1e-05 M, rate const. 357.9 ± 0.5 s^-1
  - forward direction; rate law Mixed product inhibition; recombinant; pH 5, 25 °C; concentration(unknown compound) 0.00074 mg/ml, Km(Cyanide) 0.35 ± 0.045 M, Vmax 0.1183 ± 0.0008333 mol s^-1 g^-1, Vmax 0.0022 ± 3.333e-05 mol s^-1 g^-1, concentration(Mandelonitrile) 0.0004 to 0.012 M, concentration(Cyanide) 0.01 to 0.04 M, Km(Mandelonitrile) 0.0031 ± 0.0001 M, Ki(Cyanide) 0.15 ± 0.014 M, Keq 0.0032 ± 0.0002 M, Km(Benzaldehyde) 0.0052 ± 0.0003 M, Ki(Benzaldehyde) 0.00118 ± 2e-05 M
  - forward direction; rate law Competitive product inhibition; recombinant; pH 5, 25 °C; Vmax 0.0022 ± 3.333e-05 mol s^-1 g^-1, concentration(unknown compound) 0.00074 mg/ml, concentration(Mandelonitrile) 0.0004 to 0.012 M, concentration(Benzaldehyde) 0.0003 to 0.0013 M, Ki(Benzaldehyde) 0.00118 ± 2e-05 M, Km(Mandelonitrile) 0.0031 ± 0.0001 M
Manihot esculenta: (R)-mandelonitrile lyase (EC 4.1.2.10), HNL (P52705). Source: Uneven twins: comparison of two enantiocomplementary hydroxynitrile lyases with alpha/beta-hydrolase fold (PMID 19433222).
  - forward direction; rate law Michaelis-Menten; recombinant; pH 5, 25 °C; Vmax 0.0008333 ± 0.0001667 mol s^-1 g^-1, concentration(Mandelonitrile) 0 to 0.06 M, Km(Mandelonitrile) 0.0041 ± 0.0007 M
  - reverse direction; rate law Michaelis-Menten; recombinant; pH 5, 25 °C; Km(Benzaldehyde) 0.0059 ± 0.0015 M, concentration(Benzaldehyde) 0 to 0.04 M, Vmax 0.0002917 ± 2.333e-05 mol s^-1 g^-1
  - reverse direction; rate law Michaelis-Menten; recombinant; pH 5, 25 °C; Vmax 0.0002917 ± 2.333e-05 mol s^-1 g^-1, Km(Cyanide) 0.179 ± 0.029 M, concentration(Cyanide) 0 to 0.7 M
Manihot esculenta: (S)-hydroxynitrile lyase (EC 4.1.2.47), HNL (P52705). Source: Structure determinants of substrate specificity of hydroxynitrile lyase from Manihot esculenta (PMID 11742123).
  - forward direction; rate law Michaelis-Menten; recombinant; pH 5.2, 22 °C; concentration(Mandelonitrile) 0.001 to 0.017 M, Km(Mandelonitrile) 0.03 M
  - forward direction
Manihot esculenta: (S)-hydroxynitrile lyase (EC 4.1.2.47), HNL (P52705). Source: A single residual replacement improves the folding and stability of recombinant cassava hydroxynitrile lyase in E. coil (PMID 12889812).
  - forward direction; rate law Michaelis-Menten; recombinant; pH 5.4, 25 °C; concentration(Mandelonitrile) 0 to 0.014 M, Vmax 0.0007517 mol s^-1 g^-1, Km(Mandelonitrile) 0.00139 M
  - forward direction
Nicotiana tabacum: hydroxymandelonitrile lyase (EC 4.1.2.11), SABP2 (Q6RYA0). Source: Switching from an esterase to a hydroxynitrile lyase mechanism requires only two amino acid substitutions (PMID 20797615).
  - forward direction
  values for mutant SABP2 G12T-M239K His-tagged, pH 5.0: Km(Mandelonitrile) 0.013 M, kcat(Mandelonitrile) 0.015 s^-1, kcat/Km(Mandelonitrile) 1.2 M^-1 s^-1
Prunus ilicifolia subsp. lyonii: (R)-mandelonitrile lyase (EC 4.1.2.10). Source: Purification and characterization of mandelonitrile lyase from Prunus lyonii (PMID 3777939).
  - forward direction; tissue seed; cofactor FAD; rate law Michaelis-Menten; pH 5.5; concentration(Mandelonitrile) 0 to 0.0009 M, Km(Mandelonitrile) 9.3e-05 M, Vmax 7.5 M s^-1
Prunus pedunculata: (R)-mandelonitrile lyase (EC 4.1.2.10).
  - forward direction; pH 5, 50 °C; Km(Mandelonitrile) 0.0005 ± 4e-05 M, kcat/Km(Mandelonitrile) 1.353e+06 ± 2.38e+04 M^-1 s^-1, concentration(Mandelonitrile) 0.0001 to 0.0014 M, kcat 676.5 ± 16.6 s^-1, Vmax 0.0111 ± 0.0002733 mol s^-1 g^-1
Prunus serotina: (R)-mandelonitrile lyase (EC 4.1.2.10), MDL5 (O82435). Source: Isolation and characterization of multiple forms of mandelonitrile lyase from mature black cherry (Prunus serotina Ehrh.) seeds (PMID 3717954).
  - forward direction; tissue seed; rate law Michaelis-Menten; pH 6, 23.3 °C; Km(Mandelonitrile) 0.00017 M, concentration(Mandelonitrile) 3.4e-05 to 0.00062 M
Prunus serotina: (R)-mandelonitrile lyase (EC 4.1.2.10), MDL4 (O82784). Source: Isolation and characterization of multiple forms of mandelonitrile lyase from mature black cherry (Prunus serotina Ehrh.) seeds (PMID 3717954).
  - forward direction; tissue seed; rate law Michaelis-Menten; pH 6, 23.3 °C; concentration(Mandelonitrile) 3.4e-05 to 0.00062 M, Km(Mandelonitrile) 0.00017 M

Reaction: Mandelonitrile <-> Benzaldehyde + Cyanide (SABIO-RK)